One carbon pool by folate
Source: KEGG, through Pathway Commons. Organism: Homo sapiens.
Linked maps: Folate biosynthesis
Genes (16): ALDH1L2, AMT, ATIC, BHMT, DHFR, FTCD, GART, MTFMT, MTHFD1, MTHFD1L, MTHFD2L, MTHFR, MTHFS, MTR, SHMT1, TYMS
Small molecules (28): (6R)-5,10-methenyltetrahydrofolic acid; (6R)-5,10-methylenetetrahydrofolic acid; 10-formyltetrahydrofolic acid; 5-Formimino-tetrahydro-folic acid; 5-formamido-1-(5-phospho-D-ribosyl)imidazole-4-carboxamide; 5-formyltetrahydrofolic acid; 5-methyltetrahydrofolic acid; ADP; AICA ribonucleotide; ATP; L-Tetrahydro-folic acid; L-glutamic acid; L-homocysteine; L-methionine; Met-tRNA(Met); N(1)-(5-phospho-D-ribosyl)glycinamide; N(2)-formyl-N(1)-(5-phospho-D-ribosyl)glycinamide; N-Formimino-L-glutamate; S(8)-aminomethyldihydrolipoylprotein; ammonia; dTMP; dUMP; dihydrofolic acid; dihydrolipoylprotein; fMet-tRNA(fMet); folic acid; formic acid; phosphoric acid
These relations were computed from reaction records, so a cited paper may support only one of the underlying steps.

Network:
ALDH1L2 catalyses a step that precedes the step catalysed by AMT, ATIC, BHMT, DHFR, GART, MTR; FTCD [PMID 12815595, 21238436]; SHMT1 [PMID 8505317, 21238436].
AMT catalyses a step that precedes the step catalysed by ATIC, BHMT, DHFR, FTCD, GART, MTHFR, MTR, SHMT1, TYMS; MTHFD1, MTHFD1L [PMID 8218174, 12937168, 15355973]; MTHFD2L [PMID 6469978, 8218174, 21163947, 24733394].
ATIC catalyses a step that precedes the step catalysed by ALDH1L2, AMT, BHMT, GART, MTFMT, MTR; DHFR [PMID 6504041, 9378707, 11948179, 14966129]; FTCD [PMID 7901203, 8567683, 9378707, 10773664, 11096114, 11948179 and 3 more]; MTHFD1L [PMID 9378707, 16171773]; MTHFD1 [PMID 1881876, 2786332, 9378707, 11948179, 14966129]; SHMT1 [PMID 8505317, 8611185, 9038835, 9378707, 11948179, 14966129].
BHMT catalyses a step that precedes the step catalysed by AMT, ATIC, DHFR, FTCD, GART, MTHFD1, MTHFD1L, MTHFR, MTR, SHMT1.
DHFR catalyses a step that precedes the step catalysed by AMT, BHMT, GART, MTR; ATIC [PMID 6504041, 9378707, 11948179, 14966129]; FTCD [PMID 6323448, 6504041, 12815595]; MTHFD1L [PMID 6323448, 16171773]; MTHFD1 [PMID 1881876, 6323448, 6504041]; SHMT1 [PMID 6323448, 6504041, 8505317, 8611185, 9038835].
FTCD catalyses a step that precedes the step catalysed by AMT, ATIC, BHMT, DHFR, GART, MTHFD1L, MTHFS, MTR, SHMT1; MTHFD1 [PMID 1881876, 2786332, 12815595, 14697341]; MTHFD2L [PMID 2786332, 14697341].
GART catalyses a step that precedes the step catalysed by ALDH1L2, AMT, ATIC, BHMT, DHFR, MTFMT, MTR; FTCD [PMID 2147474, 7901203, 10773664, 11381136, 12450384, 12815595 and 1 more]; MTHFD1L [PMID 12450384, 16171773]; MTHFD1 [PMID 1881876, 12450384]; SHMT1 [PMID 8505317, 12450384].
MTFMT catalyses a step that precedes the step catalysed by AMT [PMID 6469978, 21907147]; ATIC, BHMT, DHFR, FTCD, GART, MTHFD1, MTR, SHMT1; MTHFD1L [PMID 12937168, 16171773, 19948730, 21907147].
MTHFD1 catalyses a step that precedes the step catalysed by ALDH1L2 [PMID 1881876, 21238436]; AMT [PMID 12937168, 15355973]; ATIC [PMID 1881876, 2786332, 9378707, 11948179, 14966129]; BHMT, MTFMT, MTR; DHFR [PMID 6504041]; FTCD [PMID 12815595]; GART [PMID 1881876, 12450384]; SHMT1 [PMID 2786332, 8505317, 8611185, 9038835].
MTHFD1L catalyses a step that precedes the step catalysed by ALDH1L2 [PMID 16171773, 21238436]; AMT [PMID 12937168, 15355973]; ATIC [PMID 9378707, 16171773]; BHMT, DHFR, FTCD, MTR, SHMT1; GART [PMID 12450384, 16171773]; MTFMT [PMID 12937168, 16171773, 19948730, 21907147].
MTHFD2L catalyses a step that precedes the step catalysed by AMT, FTCD, MTHFR, MTHFS; SHMT1 [PMID 2786332, 8505317, 8611185, 9038835]; TYMS [PMID 2243092, 2786332, 14967037].
MTHFR catalyses a step that precedes the step catalysed by AMT, BHMT, MTHFD2L, SHMT1, TYMS; MTR [PMID 2383427, 2407589, 9013615, 11929966, 29891918].
MTHFS catalyses a step that precedes the step catalysed by FTCD; MTHFD2L [PMID 2786332, 12764149].
MTR catalyses a step that precedes the step catalysed by AMT, BHMT, GART, MTHFR; ATIC [PMID 8968736, 9013615, 9378707, 11948179, 14966129]; DHFR [PMID 6504041, 8968736, 9013615]; FTCD [PMID 2407589, 7901203, 8968736, 8968737, 9013615, 10773664 and 1 more]; MTHFD1L [PMID 2407589, 9013615, 16171773]; MTHFD1 [PMID 1881876, 2407589, 8968736, 9013615]; SHMT1 [PMID 2407589, 8505317, 8611185, 8968736, 9013615, 9038835].
SHMT1 catalyses a step that precedes the step catalysed by AMT, BHMT, MTR; ATIC [PMID 8505317, 8611185, 9038835, 9378707, 11948179, 14966129]; DHFR [PMID 6504041, 8505317, 8611185, 9038835]; FTCD [PMID 8505317, 8611185, 9038835, 12815595]; GART [PMID 627563, 2147474, 2183217, 3110140, 6795186, 8505317 and 4 more]; MTHFD1L [PMID 8505317, 16171773]; MTHFD1 [PMID 1881876, 2786332, 8505317, 8611185, 9038835]; MTHFD2L [PMID 2786332, 8505317, 8611185, 9038835, 21163947]; MTHFR [PMID 2383427, 7726158, 8505317, 9753690, 11929966, 29891918]; TYMS [PMID 2243092, 2656695, 8505317, 8611185, 9038835, 14967037].
TYMS catalyses a step that precedes the step catalysed by DHFR [PMID 2243092, 2656695, 6323448, 6504041, 14967037].
L-Tetrahydro-folic acid is consumed under control of AMT, ATIC, BHMT, DHFR, FTCD, GART, MTHFD1, MTHFD1L, MTR, SHMT1.
Each of 5-Formimino-tetrahydro-folic acid, N-Formimino-L-glutamate, L-glutamic acid is consumed under control of FTCD.
dihydrofolic acid is consumed under control of DHFR.
10-formyltetrahydrofolic acid is consumed under control of ALDH1L2 [PMID 21238436]; ATIC, GART, MTFMT, MTHFD1, MTHFD1L.
(6R)-5,10-methenyltetrahydrofolic acid is consumed under control of AMT, FTCD, MTHFD2L, MTHFS.
5-formyltetrahydrofolic acid is consumed under control of MTHFS.
5-methyltetrahydrofolic acid is consumed under control of BHMT, MTHFR; MTR [PMID 8968736, 9013615].
ammonia is consumed under control of AMT, FTCD, SHMT1.
Each of dihydrolipoylprotein, S(8)-aminomethyldihydrolipoylprotein is consumed under control of AMT [PMID 15355973]; SHMT1.
Met-tRNA(Met) is consumed under control of MTFMT.
L-methionine is consumed under control of BHMT, MTR.
L-homocysteine is consumed under control of BHMT [PMID 9281325]; MTR [PMID 8968736, 9013615].
dUMP is consumed under control of TYMS.
Each of N(2)-formyl-N(1)-(5-phospho-D-ribosyl)glycinamide, N(1)-(5-phospho-D-ribosyl)glycinamide is consumed under control of ATIC, GART.
Each of 5-formamido-1-(5-phospho-D-ribosyl)imidazole-4-carboxamide, AICA ribonucleotide is consumed under control of ATIC.
(6R)-5,10-methylenetetrahydrofolic acid is consumed under control of AMT, MTHFD2L, MTHFR, SHMT1, TYMS.
folic acid is consumed under control of DHFR [PMID 2248959, 6323448].
formic acid is consumed under control of ATIC, MTHFD1, MTHFD1L.
L-Tetrahydro-folic acid is used to produce (6R)-5,10-methylenetetrahydrofolic acid, 10-formyltetrahydrofolic acid, 5-Formimino-tetrahydro-folic acid, 5-methyltetrahydrofolic acid, AICA ribonucleotide, L-glutamic acid, L-homocysteine, N(1)-(5-phospho-D-ribosyl)glycinamide, ammonia, dihydrofolic acid, dihydrolipoylprotein, folic acid.
5-Formimino-tetrahydro-folic acid is used to produce (6R)-5,10-methenyltetrahydrofolic acid, L-Tetrahydro-folic acid, N-Formimino-L-glutamate, ammonia.
N-Formimino-L-glutamate is used to produce 5-Formimino-tetrahydro-folic acid, L-glutamic acid.
dihydrofolic acid is used to produce L-Tetrahydro-folic acid, folic acid.
10-formyltetrahydrofolic acid is used to produce 5-formamido-1-(5-phospho-D-ribosyl)imidazole-4-carboxamide, ATP, L-Tetrahydro-folic acid, N(2)-formyl-N(1)-(5-phospho-D-ribosyl)glycinamide, fMet-tRNA(fMet), formic acid.
(6R)-5,10-methenyltetrahydrofolic acid is used to produce (6R)-5,10-methylenetetrahydrofolic acid, 5-Formimino-tetrahydro-folic acid, 5-formyltetrahydrofolic acid, ATP.
5-formyltetrahydrofolic acid is used to produce (6R)-5,10-methenyltetrahydrofolic acid.
5-methyltetrahydrofolic acid is used to produce (6R)-5,10-methylenetetrahydrofolic acid, L-Tetrahydro-folic acid; L-methionine [PMID 8968736, 9013615].
L-glutamic acid is used to produce L-Tetrahydro-folic acid, N-Formimino-L-glutamate.
ammonia is used to produce 5-Formimino-tetrahydro-folic acid, L-Tetrahydro-folic acid, S(8)-aminomethyldihydrolipoylprotein.
dihydrolipoylprotein is used to produce L-Tetrahydro-folic acid, S(8)-aminomethyldihydrolipoylprotein.
Met-tRNA(Met) is used to produce L-Tetrahydro-folic acid, fMet-tRNA(fMet).
L-methionine is used to produce 5-methyltetrahydrofolic acid, L-homocysteine.
S(8)-aminomethyldihydrolipoylprotein is used to produce (6R)-5,10-methylenetetrahydrofolic acid, ammonia; dihydrolipoylprotein [PMID 15355973].
L-homocysteine is used to produce L-Tetrahydro-folic acid; L-methionine [PMID 8968736, 9013615, 9281325].
dUMP is used to produce dTMP, dihydrofolic acid.
N(2)-formyl-N(1)-(5-phospho-D-ribosyl)glycinamide is used to produce 10-formyltetrahydrofolic acid, N(1)-(5-phospho-D-ribosyl)glycinamide.
N(1)-(5-phospho-D-ribosyl)glycinamide is used to produce L-Tetrahydro-folic acid, N(2)-formyl-N(1)-(5-phospho-D-ribosyl)glycinamide.
5-formamido-1-(5-phospho-D-ribosyl)imidazole-4-carboxamide is used to produce 10-formyltetrahydrofolic acid, AICA ribonucleotide.
AICA ribonucleotide is used to produce 5-formamido-1-(5-phospho-D-ribosyl)imidazole-4-carboxamide, L-Tetrahydro-folic acid.
(6R)-5,10-methylenetetrahydrofolic acid is used to produce (6R)-5,10-methenyltetrahydrofolic acid, 5-methyltetrahydrofolic acid, L-Tetrahydro-folic acid, S(8)-aminomethyldihydrolipoylprotein, dTMP, dihydrofolic acid.
folic acid is used to produce dihydrofolic acid.
formic acid is used to produce 10-formyltetrahydrofolic acid.
ALDH1L2 controls production of L-Tetrahydro-folic acid.
AMT controls production of (6R)-5,10-methylenetetrahydrofolic acid, 5-formyltetrahydrofolic acid, L-Tetrahydro-folic acid; ammonia [PMID 6469978]; S(8)-aminomethyldihydrolipoylprotein, dihydrolipoylprotein [PMID 15355973].
ATIC controls production of 10-formyltetrahydrofolic acid, 5-formamido-1-(5-phospho-D-ribosyl)imidazole-4-carboxamide, AICA ribonucleotide, L-Tetrahydro-folic acid, N(1)-(5-phospho-D-ribosyl)glycinamide, N(2)-formyl-N(1)-(5-phospho-D-ribosyl)glycinamide, formic acid.
BHMT controls production of 5-methyltetrahydrofolic acid, L-Tetrahydro-folic acid, L-homocysteine; L-methionine [PMID 9281325].
DHFR controls production of L-Tetrahydro-folic acid, dihydrofolic acid; folic acid [PMID 21310277].
FTCD controls production of (6R)-5,10-methenyltetrahydrofolic acid, 5-Formimino-tetrahydro-folic acid, L-Tetrahydro-folic acid, L-glutamic acid, N-Formimino-L-glutamate, ammonia.
GART controls production of 10-formyltetrahydrofolic acid, L-Tetrahydro-folic acid, N(1)-(5-phospho-D-ribosyl)glycinamide, N(2)-formyl-N(1)-(5-phospho-D-ribosyl)glycinamide.
MTFMT controls production of L-Tetrahydro-folic acid, fMet-tRNA(fMet).
Each of MTHFD1, MTHFD1L controls production of 10-formyltetrahydrofolic acid, L-Tetrahydro-folic acid, formic acid.
MTHFD2L controls production of (6R)-5,10-methenyltetrahydrofolic acid, (6R)-5,10-methylenetetrahydrofolic acid.
MTHFR controls production of 5-methyltetrahydrofolic acid [PMID 7647779, 9719624]; (6R)-5,10-methylenetetrahydrofolic acid.
MTHFS controls production of (6R)-5,10-methenyltetrahydrofolic acid, 5-formyltetrahydrofolic acid.
MTR controls production of 5-methyltetrahydrofolic acid, L-Tetrahydro-folic acid, L-homocysteine; L-methionine [PMID 8968736, 9013615].
SHMT1 controls production of (6R)-5,10-methylenetetrahydrofolic acid, L-Tetrahydro-folic acid, S(8)-aminomethyldihydrolipoylprotein, ammonia, dihydrolipoylprotein.
TYMS controls production of dTMP, dihydrofolic acid.
L-Tetrahydro-folic acid reacts with 5-formamido-1-(5-phospho-D-ribosyl)imidazole-4-carboxamide, L-methionine, N(2)-formyl-N(1)-(5-phospho-D-ribosyl)glycinamide, N-Formimino-L-glutamate, S(8)-aminomethyldihydrolipoylprotein, formic acid.
5-Formimino-tetrahydro-folic acid reacts with L-glutamic acid.
10-formyltetrahydrofolic acid reacts with ADP, AICA ribonucleotide, Met-tRNA(Met), N(1)-(5-phospho-D-ribosyl)glycinamide, phosphoric acid.
(6R)-5,10-methenyltetrahydrofolic acid reacts with ADP, ammonia, phosphoric acid.
5-methyltetrahydrofolic acid reacts with L-homocysteine [PMID 8968736, 9013615].
ammonia reacts with (6R)-5,10-methylenetetrahydrofolic acid, dihydrolipoylprotein.
Each of dihydrolipoylprotein, dUMP reacts with (6R)-5,10-methylenetetrahydrofolic acid.